MicroRNA (miRNA) biogenesis and mitochondrial translocation in cardiac cells
Mechanisms of microRNA trafficking to mitochondria in the heart. Diego Quiroga, et al. Curr Opin Physiol. 2025 Sep;45(NA). PMC12857911, F1

Overview of microRNA (miRNA) biogenesis and mitochondrial translocation in cardiac cells. The figure illustrates the canonical pathway of miRNA biogenesis and subsequent mitochondrial import mechanisms relevant to cardiovascular regulation. miRNA transcription is initiated in the nucleus by RNA polymerase II (POL II), generating primary miRNAs (pri-miRNAs), which are processed by the Microprocessor complex (Drosha/DGCR8) into precursor miRNAs (pre-miRNAs). One strand, selected based on thermodynamic stability, is incorporated into the Argonaute-2 (AGO2) protein. AGO2, which may undergo post-translational modifications (PTMs) including phosphorylation, ubiquitination, and malonylation, directs the fate of the miRNA. Depending on cellular context and AGO2 state, the loaded miRNA may exert its function in the cytoplasm, translocate to processing bodies (P-bodies), or be targeted to mitochondria. Mitochondrial translocation occurs through two primary pathways. In the first, the AGO2-miRNA complex is imported via the translocase of the outer membrane (TOM complex, comprising TOM20 and TOM40) and subsequently through the translocase of the inner membrane (TIM complex, including TIM22 or TIM23). In the second mechanism, miRNAs are translocated into the mitochondrial matrix through polynucleotide phosphorylase (PNPase), located at the inner mitochondrial membrane

Possible Homo sapiens genes, matched automatically to the figure's text: DGCR8, DROSHA, AGO2
